SynGO synapse annotation of Eif4b
GO-CAM causal activity model. Organism: Rattus norvegicus.
Rationale: eIF4B is found dendritically (near but doesn't co-localize completely with synaptophysin) in hippocampal primary neurons by immunofluorescence. 24/9/2017 Pim - Authors refer to the localization as 'synapto-dendritic". - A role for eIF4B phosphorylation in LTP induction is concluded, but to my opinion this is purely correlational and therefore would refrain from annotating this.. Experimental description: Sprague Dawley rats (Hilltop Lab Animals)
Gene products: Eif4b

Annotated activities:
1. activity of Eif4b [PMID 25332164]
   occurs in: postsynapse (part of hippocampal formation) [PMID 25332164]